Reaction: H+ + NADPH + Camphorquinone <-> Unknown + NADP+ (SABIO-RK)

Homo sapiens: 3alpha-hydroxysteroid dehydrogenase (A-specific) (EC 1.1.1.213), AKR1C2 (P52895). Source: Structural and functional comparison of two human liver dihydrodiol dehydrogenases associated with 3 alpha-hydroxysteroid dehydrogenase activity (PMID 1554355).
  NADPH + Camphorquinone + H+ => NADP+ + Unknown; tissue liver; rate law Michaelis-Menten; pH 7.4, 25 °C; Km(Camphorquinone) 5e-07 M, concentration(NADPH) 0.0001 M, kcat 0.02333 s^-1
Homo sapiens: 3alpha-hydroxysteroid dehydrogenase (B-specific) (EC 1.1.1.50), AKR1C4 (P17516). Source: Structural and functional comparison of two human liver dihydrodiol dehydrogenases associated with 3 alpha-hydroxysteroid dehydrogenase activity (PMID 1554355).
  H+ + Camphorquinone + NADPH => NADP+ + Unknown; tissue liver; rate law Michaelis-Menten; pH 7.4, 25 °C; concentration(NADPH) 0.0001 M, Km(Camphorquinone) 6e-07 M, kcat 0.135 s^-1
Mus musculus: 3alpha-hydroxysteroid dehydrogenase (B-specific) (EC 1.1.1.50). Source: Purification and characterization of NADP+-dependent 3 alpha-hydroxysteroid dehydrogenase from mouse liver cytosol (PMID 3170514).
  Camphorquinone + H+ + NADPH => Unknown + NADP+; tissue liver; rate law Michaelis-Menten; pH 7, 25 °C; Vmax 3.033e-05 mol s^-1 g^-1, Vmax/Km(Camphorquinone) 9.784 katal M^-1 g^-1, concentration(NADPH) 7.5e-05 M, Km(Camphorquinone) 3.1e-05 M
Mus musculus: Succinic semialdehyde reductase (EC 1.1.1.n11), Akr7a2 (Q8CG76). Source: Characterisation of a novel mouse liver aldo-keto reductase AKR7A5 (PMID 12123834).
  NADPH + Camphorquinone + H+ => NADP+ + Unknown; tissue liver; rate law Michaelis-Menten; recombinant; pH 6.6, 25 °C; kcat/Km(Camphorquinone) 220 M^-1 s^-1, concentration(unknown compound) 0.01 mg/ml, concentration(Camphorquinone) 0.002495 to 0.02994 M, Km(Camphorquinone) 0.00499 ± 0.00049 M, concentration(NADPH) 0.0002 M, kcat 1.1 ± 0.05 s^-1
Tetrahymena pyriformis: 20alpha-hydroxysteroid dehydrogenase (EC 1.1.1.149), P35430. Source: Purification and characterization of a novel dimeric 20 alpha-hydroxysteroid dehydrogenase from Tetrahymena pyriformis (PMID 8280099).
  Camphorquinone + NADPH + H+ => Unknown + NADP+; rate law Michaelis-Menten; recombinant; pH 6.5, 25 °C; Vmax 0.0001502 mol s^-1 g^-1, Vmax/Km(Camphorquinone) 1.833 l g^-1 s^-1, Km(Camphorquinone) 7.8e-05 M, concentration(NADPH) 0.0001 M